Candidate Homo sapiens genes, from OCR of the figure and alias matching: PLG, TGFB1, TGFBR1, RALGDS, MTOR, SMAD2, SMAD4, PML, FOXC2, RARA, SMAD3

Caption: Regulation of S100A10 (p11): P11 is transactivated by (1) the promyelocytic leukemia-retinoic acid receptor alpha (PML-RARα) fusion oncoprotein, (2) TGFβ1-dependent activation of the SMAD pathway, and (3) oncogenic RAS-mediated activation of the Ral-GDS/Ral pathway. Conversely, transcriptional repression of P11 is mediated by (1) ATRA- and arsenic trioxide (AsO3)-induced degradation of the PML-RARα fusion oncoprotein, (2) growth factor-induction of the PI3K/mTOR pathway and consequent FOXC2-dependent transcriptional repression of p11, and (3) ATRA-activation of RARα. Newly transcribed p11 and p36 (Annexin A2) proteins rapidly form the AIIt heterotetramer complex within the cytoplasm prior to being transported to the cell surface. Although the p11–p36 interaction protects p11 from degradation by the 26S proteasome, ATRA and AsO3 both induced the ubiquitin-independent degradation of p11 by the 20S proteasome. Once at the cell surface, AIIt acts as a dual receptor for plasminogen and tissue plasminogen activator (tPA) and co-localizes with and urokinase-type-plasminogen activator/uPAR complex. By localizing plasminogen and its activators, AIIt catalyzes the cleavage of plasminogen to produce plasmin, a serine protease involved in ECM degradation, inflammation, cellular migration an invasion, and blood clot dissolution.
Paper: Plasmin and Plasminogen System in the Tumor Microenvironment: Implications for Cancer Diagnosis, Prognosis, and Therapy. Alamelu G. Bharadwaj, et al. Cancers (Basel). 2021 Apr;13(8):1838. PMC8070608, F2
Pathway figure: Plasmin and Plasminogen System in the Tumor Microenvironment: Implications for Cancer Diagnosis, Prognosis, and Therapy
